pathway_1295596 (SBML model, repository luiz-ladeira/reactome_to_celldesigner_converter)

Organism: Homo sapiens
Publication: PMID 19690147, PMID 9458049, PMID 16893902, PMID 19570949
Annotated as: Reactome R-HSA-1295596

[Complex:species_1295590] Invalid miriam uri: https://www.ebi.ac.uk/ols/ontologies/mod/terms?obo_id=MOD:00046 [Complex:species_947860] Invalid miriam uri: https://www.ebi.ac.uk/ols/ontologies/mod/terms?obo_id=MOD:00047 [Complex:species_947860] Invalid miriam uri: https://www.ebi.ac.uk/ols/ontologies/mod/terms?obo_id=MOD:00046 [ModifierSpeciesReference:modifierspeciesreference_1295609_negativeregulator_934578] Don't know how to handle SBOTerm SBO:0000020 for modifier

Compartments: cytosol (size 1) GO:0005829; plasma_space_membrane (size 1) GO:0005886; default (size 1)

Species
- Ub_minus_(Y55_slash_Y227)p_minus_SPRY2_space_[plasma_space_membrane] [plasma_space_membrane]: symbol s_id_species_1370875; complex; initial 0; Reactome R-MMU-1370875; Reactome R-CFA-1370875; Reactome R-DRE-1370875; Reactome R-RNO-1370875; UniProt P62987 UBA52; Reactome R-GGA-1370875; Reactome R-HSA-1370875; UniProt P62979 RPS27A
- BRAF_space_[cytosol] [cytosol]: symbol s_id_species_167224; complex; initial 0; Reactome R-DME-167224; Reactome R-MMU-167224; Reactome R-SSC-167224; Reactome R-RNO-167224; Reactome R-GGA-167224; UniProt P15056 BRAF; Reactome R-CFA-167224; Reactome R-BTA-167224
- ADP_space_[cytosol] [cytosol]: symbol s_id_species_29370; simple molecule; initial 0; CHEBI:456216; Reactome R-ALL-29370
- p_minus_T250,T255,T385,S437_minus_MKNK1_space_[cytosol] [cytosol]: symbol s_id_species_947860; complex; initial 0; Reactome R-SSC-947860; Reactome R-RNO-947860; Reactome R-MMU-947860; Reactome R-DME-947860; Reactome R-CFA-947860; Reactome R-XTR-947860; Reactome R-HSA-947860; Reactome R-BTA-947860
- ATP_space_[cytosol] [cytosol]: symbol s_id_species_113592; simple molecule; initial 0; CHEBI:30616; Reactome R-ALL-113592
- PPA2A(A:C):SPRY2_space_[cytosol] [cytosol]: symbol s_id_species_1295593; complex; initial 0; Reactome R-MMU-1295593; Reactome R-HSA-1295593; Reactome R-XTR-1295593; Reactome R-DRE-1295593; Reactome R-CFA-1295593; UniProt P67775 PPP2CA; Reactome R-RNO-1295593; UniProt P30153 PPP2R1A
- Y55_slash_Y227_minus_pSPRY2:CBL_space_[plasma_space_membrane] [plasma_space_membrane]: symbol s_id_species_934576; complex; initial 0; Reactome R-RNO-934576; Reactome R-BTA-934576; Reactome R-GGA-934576; Reactome R-HSA-934576; Reactome R-CFA-934576; Reactome R-DRE-934576; Reactome R-MMU-934576; Reactome R-DME-934576
- Ub_space_[cytosol] [cytosol]: symbol s_id_species_113595; simple molecule; initial 0; Reactome R-CFA-113595; Reactome R-HSA-113595; Reactome R-DRE-113595; Reactome R-RNO-113595; Reactome R-DME-113595; Reactome R-SSC-113595; Reactome R-PFA-113595; UniProt P62987 UBA52
- PP2A(A:C):Y55_slash_Y227_minus_pSPRY2_space_[plasma_space_membrane] [plasma_space_membrane]: symbol s_id_species_934598; complex; initial 0; Reactome R-RNO-934598; Reactome R-HSA-934598; Reactome R-DRE-934598; Reactome R-DME-934598; UniProt P67775 PPP2CA; Reactome R-SSC-934598; UniProt P30153 PPP2R1A; Reactome R-BTA-934598
- SPRY2:B_minus_RAF_space_[cytosol] [cytosol]: symbol s_id_species_1295598; complex; initial 0; Reactome R-HSA-1295598; Reactome R-SSC-1295598; Reactome R-RNO-1295598; Reactome R-DME-1295598; Reactome R-MMU-1295598; UniProt P15056 BRAF; Reactome R-BTA-1295598; Reactome R-CFA-1295598
- p_minus_T,Y_space_MAPK_space_dimers_space_[cytosol] [cytosol]: symbol s_id_species_1268261; simple molecule; initial 0; Reactome R-MMU-1268261; Reactome R-HSA-1268261; Reactome R-XTR-109855; Reactome R-SPO-1268261; Reactome R-BTA-1268261; Reactome R-SSC-1268261; Reactome R-SCE-1268261; UniProt P27361 MAPK3
- SRC_minus_1_space_[plasma_space_membrane] [plasma_space_membrane]: symbol s_id_species_65043; complex; initial 0; UniProt P12931 SRC; Reactome R-MMU-65043; Reactome R-CEL-65043; Reactome R-RNO-65043; Reactome R-SSC-65043; Reactome R-GGA-65043; Reactome R-DME-65043; Reactome R-DRE-65043
- GRB2_minus_1_space_[cytosol] [cytosol]: symbol s_id_species_74686; complex; initial 0; Reactome R-DRE-74686; Reactome R-CEL-74686; Reactome R-BTA-74686; Reactome R-HSA-74686; UniProt P62993 GRB2; Reactome R-GGA-74686; Reactome R-RNO-74686; Reactome R-XTR-74686
- PP2A(A:C):S112_slash_S121_minus_pSPRY2_space_[plasma_space_membrane] [plasma_space_membrane]: symbol s_id_species_934578; complex; initial 0; Reactome R-SSC-934578; Reactome R-HSA-934578; UniProt P67775 PPP2CA; Reactome R-DRE-934578; Reactome R-RNO-934578; UniProt P30153 PPP2R1A; Reactome R-DME-934578; Reactome R-BTA-934578
- p_minus_S111,S120_minus_SPRY2_space_[cytosol] [cytosol]: symbol s_id_species_1295590; complex; initial 0; Reactome R-MMU-1295590; Reactome R-BTA-1295590; Reactome R-CFA-1295590; Reactome R-GGA-1295590; Reactome R-HSA-1295590; Reactome R-SSC-1295590; Reactome R-RNO-1295590; UniProt O43597 SPRY2
- Pi_space_[cytosol] [cytosol]: symbol s_id_species_29372; simple molecule; initial 0; CHEBI:43474; Reactome R-ALL-29372
- PTPN11_space_[cytosol] [cytosol]: symbol s_id_species_162563; complex; initial 0; Reactome R-CFA-162563; Reactome R-XTR-162563; Reactome R-DRE-162563; Reactome R-GGA-162563; UniProt Q06124 PTPN11; Reactome R-SSC-162563; Reactome R-BTA-162563; Reactome R-RNO-162563
- CBL_space_[cytosol] [cytosol]: symbol s_id_species_112199; complex; initial 0; Reactome R-HSA-112199; Reactome R-CFA-112199; Reactome R-BTA-112199; Reactome R-SSC-112199; Reactome R-DRE-112199; UniProt P22681 CBL; Reactome R-DME-112199; Reactome R-RNO-112199
- PPA2A_space_(A:C):Y55_slash_Y227_space_p_minus_SPRY2:GRB2_space_[plasma_space_membrane] [plasma_space_membrane]: symbol s_id_species_1295625; complex; initial 0; Reactome R-CFA-1295625; Reactome R-RNO-1295625; Reactome R-GGA-1295625; Reactome R-CEL-1295625; Reactome R-DME-1295625; UniProt P62993 GRB2; UniProt P67775 PPP2CA; Reactome R-BTA-1295625
- Ub:Y55_slash_Y227_minus_pSPRY2:CBL_space_[plasma_space_membrane] [plasma_space_membrane]: symbol s_id_species_934572; complex; initial 0; Reactome R-RNO-934572; Reactome R-DME-934572; Reactome R-SSC-934572; Reactome R-HSA-934572; UniProt P22681 CBL; UniProt P62987 UBA52; UniProt P62979 RPS27A; Reactome R-DRE-934572
- PP2A_space_(A:C)_space_[cytosol] [cytosol]: symbol s_id_species_934544; complex; initial 0; Reactome R-SSC-934544; Reactome R-HSA-934544; Reactome R-DRE-934544; UniProt P67775 PPP2CA; Reactome R-DME-934544; Reactome R-RNO-934544; UniProt P30153 PPP2R1A; Reactome R-BTA-934544
- S111_slash_S120_space_p_minus_SPRY2:B_minus_RAF_space_[cytosol] [cytosol]: symbol s_id_species_1295587; complex; initial 0; Reactome R-HSA-1295587; Reactome R-SSC-1295587; Reactome R-RNO-1295587; Reactome R-DME-1295587; Reactome R-MMU-1295587; UniProt P15056 BRAF; Reactome R-BTA-1295587; Reactome R-CFA-1295587
- PP2A(A:C):SPRY2_space_[plasma_space_membrane] [plasma_space_membrane]: symbol s_id_species_934550; complex; initial 0; Reactome R-RNO-934550; Reactome R-DME-934550; Reactome R-SSC-934550; Reactome R-HSA-934550; UniProt P67775 PPP2CA; UniProt P30153 PPP2R1A; UniProt P62714 PPP2CB; Reactome R-DRE-934550
- PPA2A_space_(A:C):S112_slash_S115_space_p_minus_SPRY2_space_[cytosol] [cytosol]: symbol s_id_species_1295605; complex; initial 0; Reactome R-CFA-1295605; Reactome R-SSC-1295605; UniProt P67775 PPP2CA; Reactome R-DME-1295605; UniProt P30153 PPP2R1A; UniProt P62714 PPP2CB; Reactome R-MMU-1295605; Reactome R-BTA-1295605

Reactions
1. PPA2A dephosphorylates SPRY2: PPA2A_space_(A:C):S112_slash_S115_space_p_minus_SPRY2_space_[cytosol] [cytosol] => PPA2A(A:C):SPRY2_space_[cytosol] [cytosol] + Pi_space_[cytosol] [cytosol]
   catalyst: PPA2A_space_(A:C):S112_slash_S115_space_p_minus_SPRY2_space_[cytosol] [cytosol]
   Reactome R-HSA-1295632, GO:0004722, EC 3.1.3.16, PMID 17255109
2. SRC phosphorylates SPRY2 on Y55 and Y227: PP2A(A:C):SPRY2_space_[plasma_space_membrane] [plasma_space_membrane] + ATP_space_[cytosol] [cytosol] => PP2A(A:C):Y55_slash_Y227_minus_pSPRY2_space_[plasma_space_membrane] [plasma_space_membrane] + ADP_space_[cytosol] [cytosol]
   catalyst: SRC_minus_1_space_[plasma_space_membrane] [plasma_space_membrane]
   modulator: PP2A(A:C):S112_slash_S121_minus_pSPRY2_space_[plasma_space_membrane] [plasma_space_membrane]
   GO:0004713, EC 2.7.10.2, Reactome R-HSA-1295609, PMID 16479008, PMID 15637081, PMID 15564375, PMID 12815057
3. B-RAF dissociates from S111/S120 p-SPRY2: S111_slash_S120_space_p_minus_SPRY2:B_minus_RAF_space_[cytosol] [cytosol] => p_minus_S111,S120_minus_SPRY2_space_[cytosol] [cytosol] + BRAF_space_[cytosol] [cytosol]
   Reactome R-HSA-1295604, PMID 19690147
4. Phosphorylated SPRY2 is ubiquitinated by CBL: Y55_slash_Y227_minus_pSPRY2:CBL_space_[plasma_space_membrane] [plasma_space_membrane] + Ub_space_[cytosol] [cytosol] => Ub:Y55_slash_Y227_minus_pSPRY2:CBL_space_[plasma_space_membrane] [plasma_space_membrane]
   catalyst: Y55_slash_Y227_minus_pSPRY2:CBL_space_[plasma_space_membrane] [plasma_space_membrane]
   GO:0061630, Reactome R-HSA-934604, PMID 12593795, PMID 12593796
5. CBL dissociates from ubiquitinated p-SPRY2: Ub:Y55_slash_Y227_minus_pSPRY2:CBL_space_[plasma_space_membrane] [plasma_space_membrane] => Ub_minus_(Y55_slash_Y227)p_minus_SPRY2_space_[plasma_space_membrane] [plasma_space_membrane] + CBL_space_[cytosol] [cytosol]
   Reactome R-HSA-1295621, PMID 12593795, PMID 12593796
6. SPRY2 translocates to the plasma membrane: PPA2A(A:C):SPRY2_space_[cytosol] [cytosol] => PP2A(A:C):SPRY2_space_[plasma_space_membrane] [plasma_space_membrane]
   Reactome R-HSA-1295599, PMID 12391162, PMID 11279012, PMID 10887178, PMID 11238463
7. SPRY2 binds GRB2: PP2A(A:C):Y55_slash_Y227_minus_pSPRY2_space_[plasma_space_membrane] [plasma_space_membrane] + GRB2_minus_1_space_[cytosol] [cytosol] => PPA2A_space_(A:C):Y55_slash_Y227_space_p_minus_SPRY2:GRB2_space_[plasma_space_membrane] [plasma_space_membrane]
   Reactome R-HSA-1295613, PMID 15637081, PMID 16893902
8. PPTN11 dephosphorylates SPRY2: PPA2A_space_(A:C):Y55_slash_Y227_space_p_minus_SPRY2:GRB2_space_[plasma_space_membrane] [plasma_space_membrane] => PP2A(A:C):Y55_slash_Y227_minus_pSPRY2_space_[plasma_space_membrane] [plasma_space_membrane] + GRB2_minus_1_space_[cytosol] [cytosol]
   catalyst: PTPN11_space_[cytosol] [cytosol]
   GO:0004725, Reactome R-HSA-1549564, EC 3.1.3.48, PMID 15031289, PMID 17993263
9. SPRY2 is serine phosphorylated in response to MAPK activation: SPRY2:B_minus_RAF_space_[cytosol] [cytosol] => S111_slash_S120_space_p_minus_SPRY2:B_minus_RAF_space_[cytosol] [cytosol]
   stimulator: p_minus_T,Y_space_MAPK_space_dimers_space_[cytosol] [cytosol]
   Reactome R-HSA-1295634, PMID 19690147, PMID 11698404
10. SPRY2 is phosphorylated by phosphorylated MNK1: PP2A(A:C):SPRY2_space_[plasma_space_membrane] [plasma_space_membrane] + ATP_space_[cytosol] [cytosol] => PP2A(A:C):S112_slash_S121_minus_pSPRY2_space_[plasma_space_membrane] [plasma_space_membrane] + ADP_space_[cytosol] [cytosol]
   catalyst: p_minus_T250,T255,T385,S437_minus_MKNK1_space_[cytosol] [cytosol]
   EC 2.7.11.1, Reactome R-HSA-934559, GO:0004674, PMID 16479008, PMID 19690147
11. SPRY2 binds CBL: PP2A(A:C):Y55_slash_Y227_minus_pSPRY2_space_[plasma_space_membrane] [plasma_space_membrane] + CBL_space_[cytosol] [cytosol] => PP2A_space_(A:C)_space_[cytosol] [cytosol] + Y55_slash_Y227_minus_pSPRY2:CBL_space_[plasma_space_membrane] [plasma_space_membrane]
   Reactome R-HSA-1295622, PMID 12593796, PMID 11053437, PMID 12815057